# DVU0569 regulon

Organism: Desulfovibrio magneticus RS-1
Source: RegPrecise 3
Regulator type: Transcription factor
Regulation mode: activator
Size: 1 genes in 1 operons
Method: comparative genomics reconstruction; positions are relative to the first gene's start codon

Regulated operons:
Operon ald
  Sites: TGGCATGAAATCGGACCG at -360 (score 4.3); TGGTCCGTTTTCATGCCA at -341 (score 4.8); TGGAATTTTTTCGTTCCA at -274 (score 5.3)
  ald (DMR_45640): Alanine dehydrogenase (EC 1.4.1.1)

Biological process: Amino acid metabolism
Regulator family: Fis
Regulator locus tag: DMR_45650
Regulog: DVU0569 - Desulfovibrionales
